Reaction: (R)-2-(Phosphonomethyl)malate <=> 2-Oxo-4-phosphonobutanoate
KEGG reaction R08881

Equation:
(R)-2-(Phosphonomethyl)malate <=> 2-Oxo-4-phosphonobutanoate

Compounds:
2-Oxo-4-phosphonobutanoate (C17941, C4H7O6P)
(R)-2-(Phosphonomethyl)malate (C21613, C5H9O8P)

Pathways:
Phosphonate and phosphinate metabolism (map00440)

Comment:
multi-step reaction (similar to TCA cycle, R01325+R01900+R00709 or R01325+R01900+R01899+R00268)
